1,4-dihydroxy-2-naphthoate biosynthesis in Escherichia coli (strain SMS-3-5 / SECEC)

Class: Quinol/quinone metabolism

Sub-pathway: 1,4-dihydroxy-2-naphthoate from chorismate
Step 2 of 7: 2-succinyl-5-enolpyruvyl-6-hydroxy-3-cyclohexene-1-carboxylate synthase, gene menD (EcSMS35_2419), UniProt B1LLL9, EC 2.2.1.9
  isochorismate + 2-oxoglutarate + H(+) = 5-enolpyruvoyl-6-hydroxy-2-succinyl-cyclohex-3-ene-1-carboxylate + CO2 [RHEA:25593]
  Cofactors: Mg(2+), Mn(2+), thiamine diphosphate
  Evidence for the pathway: by sequence model
Step 3 of 7: 2-succinyl-6-hydroxy-2,4-cyclohexadiene-1-carboxylate synthase, gene menH (EcSMS35_2418), UniProt B1LLL8, EC 4.2.99.20
  5-enolpyruvoyl-6-hydroxy-2-succinyl-cyclohex-3-ene-1-carboxylate = (1R,6R)-6-hydroxy-2-succinyl-cyclohexa-2,4-diene-1-carboxylate + pyruvate [RHEA:25597]
  Function: Catalyzes a proton abstraction reaction that results in 2,5-elimination of pyruvate from 2-succinyl-5-enolpyruvyl-6-hydroxy-3-cyclohexene-1-carboxylate (SEPHCHC) and the formation of 2-succinyl-6-hydroxy-2,4-cyclohexadiene-1-carboxylate (SHCHC).
  Evidence for the pathway: by sequence model
Step 4 of 7: o-succinylbenzoate synthase, gene menC (EcSMS35_2416), UniProt B1LLL6, EC 4.2.1.113
  (1R,6R)-6-hydroxy-2-succinyl-cyclohexa-2,4-diene-1-carboxylate = 2-succinylbenzoate + H2O [RHEA:10196]
  Cofactors: a divalent metal cation
  Function: Converts 2-succinyl-6-hydroxy-2,4-cyclohexadiene-1-carboxylate (SHCHC) to 2-succinylbenzoate (OSB).
  Evidence for the pathway: by sequence model
